One subsystem of Recon3D flux-consistent model, a genome-scale metabolic model of Homo sapiens, version 3.01: 93 reactions and 38 genes.

1. Leukotriene C4 Carboxypeptidase, EC 2.3.2.2
   H2O + Leukotriene C4 ⇌ Glycine + Leukotriene F4  (cytosol)
   Evidence: PMID 12729612
   Note: Converts leukotriene C4 (LTC4) to leukotriene F4 (LTF4). NJ

2. Leukotriene D4 Dipeptidase, EC 3.4.14.6
   H2O + Leukotriene D4 ⇌ Glycine + Leukotriene E4  (cytosol)
   Evidence: PMID 11160764, 3001504
   Note: Converts leukotriene D4 (LTD4) to leukotriene E4 (LTE4). unknown compartmentalization, cytosolic by default NJ

3. Gamma-Glutamyltransferase, EC 2.3.2.2
   L-Glutamate + Leukotriene E4 ⇌ H2O + Leukotriene F4  (cytosol)
   Evidence: PMID 12729612
   Note: Converts leukotriene E4 (LTE4) to leukotriene D4 (LTE4). NJ

4. Leukotriene C4 Synthase, EC 4.4.1.20
   Reduced Glutathione + Leukotriene A4 → Leukotriene C4  (endoplasmic reticulum)
   Genes: LTC4S or MGST3 or LTC4S or MGST2
   Evidence: PMID 11160764
   Note: previous EC 2.5.1.37 EC: 4.4.1.20 NJ

5. Gamma-Glutamyltransferase 5, EC 2.3.2.2
   H2O + Leukotriene C4 ⇌ L-Glutamate + Leukotriene D4  (endoplasmic reticulum)
   Genes: GGT5
   Evidence: PMID 18357468, 18357469, 6120203
   Note: Cleaves the gamma-glutamyl peptide bond of glutathione conjugates, but maybe not glutathione itself. Converts leukotriene C4 (LTC4) to leukotriene D4 (LTD4). NJ

6. Cytochrome P450 4B1, EC 1.14.14.1
   Oxygen + Arachidonate + H+ + NADPH → H2O + NADP+ + 12 Hydroxy Arachidonic Acid  (endoplasmic reticulum)
   Genes: CYP2F1
   Evidence: PMID 11996015, 15579107, 2574990
   Note: _12 hydroxylation of arachidonic acid NJ

7. Cytochrome P450 4F12/4F2, EC 1.14.14.1
   Oxygen + Arachidonate + H+ + NADPH → H2O + NADP+ + W-Hydroxyl Arachidonic Acid  (endoplasmic reticulum)
   Genes: CYP4F12
   Evidence: PMID 15579107
   Note: omega hydroxylation of arachidonic acid NJ

8. Cytochrome P450 4F12/4F2, EC 1.14.14.1
   Oxygen + H+ + NADPH + Leukotriene B4 → H2O + NADP+ + W-Hydroxyl Leukotriene B4  (endoplasmic reticulum)
   Genes: CYP4F3 or CYP4F2 or CYP4F12
   Evidence: PMID 15145985, 15579107, 8026587, 8486631
   Note: omega hydroxylation of leukotriene B4 - see CYP4F3 NJ

9. Cytochrome P450 Leukotriene B4
   1.5 Oxygen + NADPH + W-Hydroxyl Leukotriene B4 → 2 H2O + NADP+ + W-Carboxy Leukotriene B4  (endoplasmic reticulum)
   Evidence: PMID 11160764, 2172735, 3001504
   Note: further oxidation of omega hydroxy LTB4 (leukotriene B4) stoichiometry inferrered - explicity primary literature refs not found NJ

10. Aldehyde Dehydrogenase (NAD+), EC 1.2.1.3
   H2O + NAD+ + 20-Oxo-Leukotriene B4 ⇌ 2 H+ + NADH + W-Carboxy Leukotriene B4  (endoplasmic reticulum)
   Genes: ALDH3A2 or ALDH3A1
   Evidence: PMID 11368003, 9799565, 9862787

11. RE3016, EC 1.1.1.2
   H2O + H+ + W-Carboxy Leukotriene B4 ⇌ 20-Trihydroxy-Leukotriene-B4  (endoplasmic reticulum)
   Evidence: PMID 11368003, 9799565, 9862787

12. Alcohol Dehydrogenase, EC 1.1.1.1
   NAD+ + W-Hydroxyl Leukotriene B4 ⇌ H+ + NADH + 20-Oxo-Leukotriene B4  (endoplasmic reticulum)
   Evidence: PMID 11368003, 9799565, 9862787

13. RE3017, EC 1.3.3.6
   H2O + 20-Oxo-Leukotriene B4 ⇌ 20-Dihydroxyleukotriene B4  (endoplasmic reticulum)
   Evidence: PMID 11368003, 9799565, 9862787

14. Leukotriene-B4 20-Monooxygenase, EC 1.14.13.30
   Oxygen + H+ + NADPH + 20-Dihydroxyleukotriene B4 → H2O + NADP+ + 20-Trihydroxy-Leukotriene-B4  (endoplasmic reticulum)
   Genes: CYP4F2 or CYP4F3 or CYP4F22
   Evidence: PMID 11368003, 9799565, 9862787

15. Leukotriene-B4 20-Monooxygenase, EC 1.14.13.30
   Oxygen + H+ + NADPH + W-Hydroxyl Leukotriene B4 → H2O + NADP+ + 20-Dihydroxyleukotriene B4  (endoplasmic reticulum)
   Genes: CYP4F2 or CYP4F3 or CYP4F22
   Evidence: PMID 11368003, 9799565, 9862787

16. Cytochrome P450 4F8, EC 1.14.14.1
   Oxygen + Arachidonate + H+ + NADPH → H2O + NADP+ + 18 Hydroxy Arachidonic Acid  (endoplasmic reticulum)
   Genes: CYP4F8
   Evidence: PMID 10405341, 15579107
   Note: w-2 hydroxylation of arachidonic acid -> 19R-Hydroxyprostaglandins NJ

17. Prostaglandin G/H Synthase, EC 1.14.99.1
   2 Oxygen + Arachidonate + H+ + NADPH → H2O + NADP+ + Prostaglandin H2  (endoplasmic reticulum)
   Genes: PTGS2 or PTGS1
   Evidence: PMID 14511332, 1907252

18. Prostaglandin-H2 D-Isomerase [Precursor], EC 5.3.99.2
   Prostaglandin H2 ⇌ Prostaglandin D2  (endoplasmic reticulum)
   Genes: PTGDS or HPGDS
   Evidence: PMID 9065498, 9353279
   Note: noted on RER, but also cytoplasmic structures NJ

19. RE2079
   Prostaglandin D2 ⇌ H2O + Prostaglandin J2  (endoplasmic reticulum)
   Evidence: PMID 10200320, 11786541, 8521498, 9755286

20. RE3421
   Prostaglandin J2 ⇌ Delta12-Prostaglandin J2  (endoplasmic reticulum)
   Evidence: PMID 11786541, 8521498

21. RE3524, EC 3.3.2.6
   Prostaglandin D2 ⇌ H2O + Delta12-Prostaglandin J2  (endoplasmic reticulum)
   Evidence: PMID 9755286

22. Prostaglandin E Synthase, EC 5.3.99.3
   Prostaglandin H2 ⇌ Prostaglandin E2  (endoplasmic reticulum)
   Genes: PTGES2 or PTGES2 or PTGES or PTGES2 or PTGES or PTGES2
   Evidence: PMID 11847219

23. Prostaglandin I2 Synthase, EC 5.3.99.4
   Prostaglandin H2 ⇌ Prostaglandin I2  (endoplasmic reticulum)
   Genes: PTGIS
   Evidence: PMID 2120373, 2491846

24. RE2958
   H2O + Prostaglandin I2 ⇌ 6-Oxo-Prostaglandin F1Alpha  (endoplasmic reticulum)
   Evidence: PMID 10534257

25. Thromboxane-A Synthase, EC 5.3.99.5
   Prostaglandin H2 → Thromboxane A2  (endoplasmic reticulum)
   Genes: TBXAS1
   Evidence: PMID 10903770, 2491846, 7811713

26. HMR 1315
   H2O + Thromboxane A2 ⇌ 9S,11,15S-Trihydroxy-Thromboxa-5Z,13E-Dien-1-Oic Acid  (endoplasmic reticulum)

27. RE1978
   H2O + Anandamide ⇌ Arachidonate + Ethanolamine  (cytosol)
   Evidence: PMID 11585048, 12023533, 12060782

28. Arachidonate 12-Lipoxygenase, EC 1.13.11.31
   Oxygen + Arachidonate → 12-Hydroperoxyeicosa-5,8,10,14-tetraenoate  (cytosol)
   Genes: ALOX12
   Evidence: PMID 2217179, 2377602

29. Arachidonate 15-Lipoxygenase, EC 1.13.11.33
   Oxygen + Arachidonate → 15S-Hydroperoxyeicosatetraenoate  (cytosol)
   Genes: ALOX15B or ALOX15
   Evidence: PMID 11839751
   Note: Converts arachidonic acid to 15S-hydroperoxyeicosatetraenoic acid. Also acts on C-12 of arachidonate as well as on linoleic acid. NJ

30. RE3490, EC 3.1.2.2
   15S-Hydroperoxyeicosatetraenoate ⇌ H2O + 15(S)-(15R)-15-Hydroxyeicosa-5Z,8Z,11Z,13E,17Z-Pentaenoate  (cytosol)
   Evidence: PMID 11034610

31. Arachidonate 5-Lipoxygenase, EC 1.13.11.34
   Oxygen + Arachidonate → 5(S)-Hydroperoxyeicosatetraenoic Acid  (cytosol)
   Genes: ALOX5
   Evidence: PMID 2829172
   Note: cofactors + usage still not clear see version ALOX5b for ATP concomittant hydrolysis - literature notes in vitro requirement for Ca and ATP for activity in addition to Fe

32. Arachidonate 5-Lipoxygenase, EC 1.13.11.34
   5(S)-Hydroperoxyeicosatetraenoic Acid → H2O + Leukotriene A4  (cytosol)
   Genes: ALOX5
   Evidence: PMID 11160764, 2829172
   Note: cofactors + usage still not clear unknown mechanism - biochemistry supported by  PMID: 2829172, 11160764

33. Leukotriene A-4 Hydrolase, EC 3.3.2.6
   H2O + Leukotriene A4 → Leukotriene B4  (cytosol)
   Genes: LTA4H
   Evidence: PMID 7918238

34. Carbonyl Reductase (NADPH), EC 1.1.1.184
   NAD+ + Leukotriene B4 ⇌ H+ + NADH + 12-Oxo-Leukotriene B4  (cytosol)
   Genes: CBR3 or CBR1
   Evidence: PMID 11368003, 9799565, 9862787

35. RE3430, EC 1.4.3.6
   H+ + NADH + 12-Oxo-Leukotriene B4 ⇌ NAD+ + 10,11-Dihydro-12-Oxo-Ltb4  (cytosol)
   Genes: CBR1
   Evidence: PMID 8244977, 9862787

36. Carbonyl Reductase (NADPH), EC 1.1.1.184
   H+ + NADPH + 10,11-Dihydro-12-Oxo-Ltb4 ⇌ NADP+ + 10,11-Dihydro-Leukotriene B4  (cytosol)
   Genes: CBR3 or CBR1
   Evidence: PMID 8244977, 9862787

37. RE3431, EC 2.5.1.10
   10,11-Dihydro-Leukotriene B4 ⇌ 10,11-Dihydro-12-Epi-Leukotriene B4  (cytosol)
   Evidence: PMID 8244977, 9862787

38. Leukotriene-B4 20-Monooxygenase, EC 1.14.13.30
   Oxygen + H+ + NADPH + 10,11-Dihydro-12-Epi-Leukotriene B4 → H2O + NADP+ + 20-Oh-10,11-Dihydro-Leukotriene B4  (cytosol)
   Evidence: PMID 8244977, 9862787

39. Leukotriene-B4 20-Monooxygenase, EC 1.14.13.30
   Oxygen + H+ + NADPH + 20-Oh-10,11-Dihydro-Leukotriene B4 → H2O + NADP+ + 10,11-Dihydro-20-Dihydroxy-Leukotriene B4  (cytosol)
   Evidence: PMID 8244977, 9862787

40. Leukotriene-B4 20-Monooxygenase, EC 1.14.13.30
   Oxygen + H+ + NADPH + 10,11-Dihydro-20-Dihydroxy-Leukotriene B4 → H2O + NADP+ + 10,11-Dihydro-20-Trihydroxy-Leukotriene B4  (cytosol)
   Evidence: PMID 8244977, 9862787

41. RE3437, EC 2.3.1.16
   10,11-Dihydro-20-Trihydroxy-Leukotriene B4 ⇌ H2O + H+ + 20-COOH-10,11-Dihydro-Leukotriene B4  (cytosol)
   Evidence: PMID 8244977, 9862787

42. Carbonyl Reductase (NADPH), EC 1.1.1.184
   H+ + NADPH + W-Carboxy Leukotriene B4 ⇌ NADP+ + 20-COOH-10,11-Dihydro-Leukotriene B4  (cytosol)
   Genes: CBR3 or CBR1
   Evidence: PMID 8847485, 9862787

43. Prostaglandin G/H Synthase, EC 1.14.99.1
   2 Oxygen + H+ + NADPH + Arachidonate → H2O + NADP+ + Prostaglandin H2  (cytosol)
   Genes: PTGS2 or PTGS1
   Evidence: PMID 14511332, 1907252

44. Prostaglandin-H2 D-Isomerase [Precursor], EC 5.3.99.2
   Prostaglandin H2 ⇌ Prostaglandin D2  (cytosol)
   Genes: PTGDS or HPGDS
   Evidence: PMID 9065498, 9353279
   Note: noted on RER, but also cytoplasmic structures NJ

45. RE3422, EC 1.4.3.6
   Prostaglandin D2 ⇌ H2O + 15-Deoxy-Pgd2  (cytosol)
   Evidence: PMID 11786541, 8521498

46. (5Z, 13E)- (15S)-9Alpha, 11Alpha, 15-Trihydroxyprosta-5, 13-Dienoate:NADP+ 11-Oxidoreductase, EC 1.1.1.188
   H+ + NADPH + Prostaglandin D2 ⇌ NADP+ + Prostaglandin F2Alpha  (cytosol)
   Genes: AKR1C3

47. Prostaglandin-F Synthase, EC 1.1.1.188
   NADP+ + Prostaglandin F2Alpha ⇌ H+ + NADPH + Prostaglandin H2  (cytosol)
   Evidence: PMID 12543809, 7948008

48. Thromboxane-A Synthase, EC 5.3.99.5
   Prostaglandin H2 ⇌ 2 H+ + Malonic Dialdehyde + (12S)-12-hydroxyheptadeca-5,8,10-trienoic acid (12S-HHT)  (cytosol)
   Evidence: PMID 11097184, 6440597, 6812567

49. Prostaglandin-E Synthase, EC 5.3.99.3
   Prostaglandin H2 → Prostaglandin E2  (cytosol)
   Genes: PTGES3 or PTGES2 or PTGES
   Evidence: PMID 10922363

50. Carbonyl Reductase [NADPH] 1, EC 1.1.1.197
   H+ + NADPH + Prostaglandin E2 → NADP+ + Prostaglandin F2Alpha  (cytosol)
   Genes: CBR1
   Evidence: PMID 8740524, 9740676
   Note: multiple EC EC 1.1.1.189 EC 1.1.1.197 NJ

51. Formation of 15-Keto-Prostaglandin F2A, EC 1.1.1.141, 1.1.1.196
   NAD+ + Prostaglandin F2Alpha ⇌ H+ + NADH + 15-Keto-Prostaglandin F2A  (cytosol)
   Genes: HPGD
   Evidence: PMID 21962087
   Note: smiley solution for gap filling

52. HMR 1325, EC 1.1.1.188
   NAD+ + Prostaglandin F2Alpha → H+ + NADH + Prostaglandin H2  (cytosol)
   Genes: AKR1C3

53. RE2069
   Prostaglandin E2 ⇌ H2O + Prostaglandin-B2  (cytosol)
   Evidence: PMID 11447235

54. Prostaglandin-A1 Delta-Isomerase, EC 5.3.3.9
   Prostaglandin-C2 ⇌ Prostaglandin-B2  (cytosol)
   Evidence: PMID 234423

55. HMR 1321, EC 4.2.1.-
   H2O + Prostaglandin-A2 ⇌ Prostaglandin E2  (cytosol)
   Genes: RPP14 or SCARF2
   Evidence: PMID 10200320, 234423

56. HMR 1332, EC 1.1.1.184, 1.1.1.189
   H2O + Prostaglandin J2 ⇌ Prostaglandin D2  (cytosol)
   Evidence: PMID 9755286, 10200320, 11786541, 8521498

57. RE2078
   Prostaglandin E2 ⇌ H2O + Prostaglandin-A2  (mitochondrion)
   Evidence: PMID 10200320, 234423

58. Carbonyl Reductase (NADPH), EC 1.1.1.184
   NAD+ + Leukotriene B4 ⇌ H+ + NADH + 12-Oxo-Leukotriene B4  (mitochondrion)
   Genes: DHRS4
   Evidence: PMID 11368003, 9799565, 9862787

59. RE3430, EC 1.14.13.30
   H+ + NADH + 12-Oxo-Leukotriene B4 ⇌ NAD+ + 10,11-Dihydro-12-Oxo-Ltb4  (mitochondrion)
   Evidence: PMID 8244977, 9862787

60. Carbonyl Reductase (NADPH), EC 1.1.1.184
   H+ + NADPH + 10,11-Dihydro-12-Oxo-Ltb4 ⇌ NADP+ + 10,11-Dihydro-12-Epi-Leukotriene B4  (mitochondrion)
   Genes: DHRS4
   Evidence: PMID 8244977, 9862787

61. Carbonyl Reductase (NADPH), EC 1.1.1.184
   NAD+ + Leukotriene B4 ⇌ H+ + NADH + 12-Oxo-Leukotriene B4  (peroxisome)
   Genes: DHRS4
   Evidence: PMID 11368003, 9799565, 9862787

62. RE3430, EC 1.14.13.30
   H+ + NADH + 12-Oxo-Leukotriene B4 ⇌ NAD+ + 10,11-Dihydro-12-Oxo-Ltb4  (peroxisome)
   Evidence: PMID 8244977, 9862787

63. Carbonyl Reductase (NADPH), EC 1.1.1.184
   H+ + NADPH + 10,11-Dihydro-12-Oxo-Ltb4 ⇌ NADP+ + 10,11-Dihydro-12-Epi-Leukotriene B4  (peroxisome)
   Genes: DHRS4
   Evidence: PMID 8244977, 9862787

64. Alcohol Dehydrogenase, EC 1.1.1.1
   NAD+ + W-Hydroxyl Leukotriene B4 ⇌ H+ + NADH + 20-Oxo-Leukotriene B4  (mitochondrion)
   Genes: ADHFE1
   Evidence: PMID 11368003, 9799565, 9862787

65. Aldehyde Dehydrogenase (NAD+), EC 1.2.1.3
   H2O + NAD+ + 20-Oxo-Leukotriene B4 ⇌ 2 H+ + NADH + W-Carboxy Leukotriene B4  (mitochondrion)
   Genes: ALDH2 or ALDH1B1 or ALDH7A1
   Evidence: PMID 11368003, 9799565, 9862787

66. Carbonyl Reductase (NADPH), EC 1.1.1.184
   H+ + NADPH + W-Carboxy Leukotriene B4 ⇌ NADP+ + 20-COOH-10,11-Dihydro-Leukotriene B4  (mitochondrion)
   Genes: DHRS4
   Evidence: PMID 8847485, 9862787

67. Aldehyde Dehydrogenase (NAD+), EC 1.2.1.3
   H2O + NAD+ + 20-Oxo-Leukotriene B4 ⇌ 2 H+ + NADH + W-Carboxy Leukotriene B4  (cytosol)
   Genes: ALDH9A1 or ALDH3A1
   Evidence: PMID 11368003, 9799565, 9862787

68. Carbonyl Reductase (NADPH), EC 1.1.1.184
   NADP+ + 6-Trans-Leukotriene B4 (5S,12R-Dihydroxy-6E,8E,10E,14Z-Eicosatetraenoic Acid) ⇌ H+ + NADPH + 5-Oxo-6-Trans-Leukotriene B4  (cytosol)
   Genes: CBR3 or CBR1
   Evidence: PMID 9694844

69. RE3423, EC 1.4.3.6
   Delta12-Prostaglandin J2 ⇌ H2O + 15-Deoxy-Prostaglandin J2  (cytosol)
   Evidence: PMID 11786541, 8521498

70. RE2080
   Prostaglandin J2 ⇌ H2O + 15-Deoxy-Prostaglandin J2  (cytosol)
   Evidence: PMID 10200320, 11786541, 8521498

71. Arachidonate 5-Lipoxygenase, EC 1.13.11.34
   Oxygen + Timnodonic Acid C20:5, N-3 → 5-Hydroperoxy-Epa  (cytosol)
   Evidence: PMID 10617998

72. RE3486, EC 1.14.13.30
   5-Hydroperoxy-Epa ⇌ H2O + Leukotriene A5  (cytosol)
   Evidence: PMID 8847485

73. Leukotriene-A4 Hydrolase, EC 3.3.2.6
   H2O + Leukotriene A5 ⇌ Leukotriene B5  (cytosol)
   Evidence: PMID 6096400, 6330066

74. RE3493, EC 1.3.3.6
   2 H+ + 5-Hydroperoxy-Epa ⇌ H2O + (+-)-5-Hydroxy-6E,8Z,11Z,14Z,17Z-Eicosapentaenoic Acid  (cytosol)
   Evidence: PMID 6330066

75. Prostaglandin-Endoperoxide Synthase, EC 1.14.99.1
   Oxygen + Timnodonic Acid C20:5, N-3 → 15(S)-Hydroperoxy-Epe  (cytosol)
   Evidence: PMID 11034610

76. Prostaglandin-Endoperoxide Synthase, EC 1.14.99.1
   Oxygen + Timnodonic Acid C20:5, N-3 → 15(S)-Hydroperoxy-Epe  (endoplasmic reticulum)
   Genes: PTGS1 or PTGS2
   Evidence: PMID 11034610

77. Prostaglandin-E Synthase, EC 5.3.99.3
   Prostaglandin H3 ⇌ Prostaglandin-E3  (cytosol)
   Evidence: PMID 12234478

78. RE3566, EC 1.13.11.31
   Prostaglandin-A2 ⇌ Prostaglandin-C2  (cytosol)
   Evidence: PMID 234423

79. Prostaglandin-E Synthase, EC 5.3.99.3
   Prostaglandin H1 ⇌ Prostaglandin E1  (cytosol)
   Evidence: PMID 9115911, 9732298

80. RE3568, EC 1.13.11.31
   Prostaglandin E1 ⇌ H2O + Prostaglandin-A1  (cytosol)
   Evidence: PMID 234423

81. RE3556, EC 5.3.3.9
   Prostaglandin-A1 ⇌ Prostaglandin-C1  (cytosol)
   Evidence: PMID 234423

82. Prostaglandin-A1 Delta-Isomerase, EC 5.3.3.9
   Prostaglandin-C1 ⇌ Prostaglandin-B1  (cytosol)
   Evidence: PMID 234423

83. Carbonyl Reductase (NADPH), EC 1.1.1.184
   H+ + NADPH + W-Carboxy Leukotriene B4 ⇌ NADP+ + 20-COOH-10,11-Dihydro-Leukotriene B4  (peroxisome)
   Genes: DHRS4
   Evidence: PMID 8847485, 9862787

84. Formation of Thromboxane B2
   H2O + Thromboxane A2 ⇌ Thromboxane B2  (cytosol)
   Evidence: PMID 21962087
   Note: smiley solution for gap filling

85. NAD Dependent 11-Hydroxythromboxane B2 Dehydrogenase
   NAD+ + Thromboxane B2 → H+ + NADH + 11-Dehydrothromboxane B2  (cytosol)

86. HMR 1317, EC 5.3.99.5
   H+ + NADH + 11-Dehydrothromboxane B2 ⇌ NAD+ + 9S,11,15S-Trihydroxy-Thromboxa-5Z,13E-Dien-1-Oic Acid  (cytosol)

87. Prostaglandin-Endoperoxide Synthase, EC 1.14.99.1
   2 Oxygen + Arachidonate → Prostaglandin-G2  (endoplasmic reticulum)
   Genes: PTGS2 or PTGS1
   Evidence: PMID 4521806, 4776443

88. Prostaglandin-Endoperoxide Synthase, EC 1.14.99.1
   2 H+ + Prostaglandin-G2 → H2O + Prostaglandin H2  (endoplasmic reticulum)
   Genes: PTGS2 or PTGS1
   Evidence: PMID 4514999

89. HMR 1318
   6-Oxo-Prostaglandin F1Alpha ⇌ H2O + Prostaglandin I2  (cytosol)

90. HMR 1373
   Delta12-Prostaglandin J2 ⇌ Prostaglandin J2  (cytosol)

91. Arachidonate 15-Lipoxygenase, EC 1.13.11.33
   Oxygen + Dihomo-Gamma-Linolenate → 15-Hydroperoxyeicosa-8Z,11Z,13E-Trienoate  (cytosol)
   Genes: ALOX15 or ALOX15B

92. RE3570, EC 1.13.11.31
   2 H+ + 15-Hydroperoxyeicosa-8Z,11Z,13E-Trienoate ⇌ H2O + 15-Hydroxy-(8Z,11Z,13E)-Eicosatrienoate  (cytosol)
   Evidence: PMID 10617998, 1329675

93. Prostaglandin-Endoperoxide Synthase, EC 1.14.99.1
   2 Oxygen + Dihomo-Gamma-Linolenate → Prostaglandin G1  (cytosol)
   Genes: PTGS2 or PTGS1
   Evidence: PMID 9115911, 9732298

Genes: ALOX12, ALOX15B, ALOX15, ALOX5, CBR1, GGT5, LTA4H, LTC4S, MGST3, MGST2, CYP2F1, CYP4F12, CYP4F3, CYP4F2, CYP4F8, PTGDS, HPGDS, PTGES2, PTGES, PTGIS, PTGS2, PTGS1, TBXAS1, CBR3, DHRS4, ADHFE1, ALDH9A1, ALDH3A1, ALDH2, ALDH1B1, ALDH7A1, ALDH3A2, CYP4F22, HPGD, PTGES3, RPP14, SCARF2, AKR1C3

Subsystem: Eicosanoid metabolism